Caption: Metabolic pathway map of the flavonoid biosynthesis pathway. SCC and WCC represent summer and winter Chinese cedar needle samples, respectively. Small squares without/with lines indicate the expressed levels of unigenes/metabolites, and red/yellow text indicates up/both up- and downregulated genes or metabolites in WCC needles. The abbreviation of each gene is as follows: ANR, anthocyanidin reductase gene; ANS, anthocyanidin synthase gene; CCoAOMT, caffeoyl CoA O-methyltransferase; CHI, chalcone isomerase; CHS, chalcone synthase; CYP73A, cytochrome P450 (CYP); DFR, dihydroflavonol-4-reductase; F3H, flavanone 3-hydroxylase; F3'H, flavonoid-3'-hydroxylase; F3'5'H, flavonoid-3',5'-hydroxylase; FLS, flavonol synthase gene; HCT, hydroxycinnamoyltransferase; LAR, leucoanthocyanidin reductase.
Paper: Transcriptome and Metabolome Analyses Reveal Differences in Terpenoid and Flavonoid Biosynthesis in Cryptomeria fortunei Needles Across Different Seasons. Yingting Zhang, et al. Front Plant Sci. 2022;13:862746. PMC9355645, F8
Pathway figure: Transcriptome and Metabolome Analyses Reveal Differences in Terpenoid and Flavonoid Biosynthesis in Cryptomeria fortunei Needles Across Different Seasons
